ArgR regulon
Haemophilus ducreyi 35000HP, RegPrecise 3

Biological process: Arginine biosynthesis
Effector: Arginine
Regulator family: ArgR
Regulator locus tag: HD0262
Regulog: ArgR - Pasteurellales
Regulator type: Transcription factor
Regulation mode: repressor (activator)
Size: 9 genes in 4 operons
Method: comparative genomics reconstruction; positions are relative to the first gene's start codon

Regulated operons:
Operon artP-artI-artQ-artM
  Sites: ATTGATTATTTATGCAAC at -109 (score 4.7); CTTGCATAATTATGCATT at -62 (score 5); ATTTAATATAAATTCAGT at -41 (score 4.4)
  artP (HD0811): Arginine ABC transporter, ATP-binding protein
  artI (HD0812): Arginine ABC transporter, substrate-binding protein ArtI
  artQ (HD0813): Arginine ABC transporter, permease protein 1
  artM (HD0814): Arginine ABC transporter, permease protein 2
Operon argH
  Sites: CTTAAATAATTATTGAAA at -99 (score 4.4); TTTGCATATTTATGCAAA at -78 (score 5.3)
  argH (HD1033): Argininosuccinate lyase (EC 4.3.2.1)
Operon arcD-HD0567-argE
  Sites: ATATAGTTTTTATTCATT at -126 (score 4.1); TATGATAAATTATGCACT at -50 (score 4.2)
  arcD (HD0568): Arginine/ornithine antiporter
  HD0567: hypothetical protein
  argE (HD0566): Acetylornithine deacetylase (EC 3.5.1.16)
Operon argA
  Site: TGTGAATATTTTTGCAAA at -76 (score 4.4)
  argA (HD1384): N-acetylglutamate synthase (EC 2.3.1.1)
